Possible Homo sapiens genes, matched automatically to the figure's text: LCK, ZAP70, LAT, ATM, IKBKG, BLNK, BCR, LYN, MYD88, BCL10, MALT1, IL1B, IRAK1, TRAF6, TRAF2, TRAF5, XIAP, CYLD, EDA, EDAR, NFKB2, CHUK, TRAF3, NFKBIA, NFKB1, PTGS2, LBP, CD14, IL19, TIRAP, CCL4, VCAM1, TLR4, HAO2, NGF, PLAU, CD40LG, CD40, LTA, LTB, CCL13, LTBR, CXCL12, ICAM1, IRF3, TLR3, TLR7, TLR8, TLR9

Caption: COVID-19 = coronavirus disease 2019, NF = nuclear factor, MILD = mild/moderate, SEVERE = severe/critical, HC = healthy controls, KEGG = Kyoto Encyclopedia of Genes and Genomes, FPKM = fragments per kilobase exon-model per million reads mapped, FDR = false discovery rate, TLR = toll-like receptor, IRF = interferon regulatory factor.*P < 0.05.
Paper: COVID-19 Patients Upregulate Toll-like Receptor 4-mediated Inflammatory Signaling That Mimics Bacterial Sepsis. Kyung Mok Sohn, et al. J Korean Med Sci. 2020 Sep 28;35(38):e343. PMC7521960, F2
Pathway figure: COVID-19 Patients Upregulate Toll-like Receptor 4-mediated Inflammatory Signaling That Mimics Bacterial Sepsis
